DPP7 (dipeptidyl-peptidase 7)
Signalling relations curated in SPIKE. Organism: Homo sapiens.

- Interacts with: XRN1 (Y2H) [PMID 15231747]